MNXR195619: sarcosine:electron-transfer flavoprotein oxidoreductase (demethylating)

Reaction: formaldehyde (MNXM1364673) + Reduced electron-transferring flavoprotein (MNXM162270) + glycine (MNXM29) = Electron-transferring flavoprotein (MNXM2228) + sarcosine (MNXM300) + H2O (WATER)
Not balanced or not checked.
Compounds:
- formaldehyde (MNXM1364673; chebi:16842), CH2O, charge 0, SMILES [H]C([H])=O
- Reduced electron-transferring flavoprotein (MNXM162270; keggC:C04570)
- glycine (MNXM29; chebi:57305), C2H5NO2, charge 0, SMILES [NH3+]CC(=O)[O-]
- Electron-transferring flavoprotein (MNXM2228; keggC:C04253)
- sarcosine (MNXM300; chebi:57433), C3H7NO2, charge 0, SMILES C[NH2+]CC(=O)[O-]
- H2O (WATER; mnx:WATER), H2O, charge 0, SMILES [H]O[H]

The same reaction in each source database:
- ModelSEED rxn39270 (sarcosine:electron-transfer flavoprotein oxidoreductase (demethylating)): H2O + Sarcosine + Electron-transferring flavoprotein = Glycine + Formaldehyde + Reduced electron-transferring flavoprotein
